Organism: Coxiella burnetii (strain RSA 493 / Nine Mile phase I)

Member: Bifunctional protein FolD, gene folD (CBU_0312), UniProt Q83EK7, EC 1.5.1.5, 3.5.4.9
  (6R)-5,10-methylene-5,6,7,8-tetrahydrofolate + NADP(+) = (6R)-5,10-methenyltetrahydrofolate + NADPH [RHEA:22812]
  (6R)-5,10-methenyltetrahydrofolate + H2O = (6R)-10-formyltetrahydrofolate + H(+) [RHEA:23700]
  Evidence for the pathway: by sequence model
Member: Serine hydroxymethyltransferase, gene glyA (CBU_1419), UniProt Q83BT3, EC 2.1.2.1
  (6R)-5,10-methylene-5,6,7,8-tetrahydrofolate + glycine + H2O = (6S)-5,6,7,8-tetrahydrofolate + L-serine [RHEA:15481]
  Cofactors: pyridoxal 5'-phosphate
  Location: Cytoplasm
  Evidence for the pathway: by sequence model

Pathway: tetrahydrofolate interconversion (one-carbon metabolism) in Coxiella burnetii (strain RSA 493 / Nine Mile phase I).
